Reaction: adenosine 3',5'-bisphosphate (MNXM1103458) + [Heparan sulfate]-glucosamine 3-sulfate (MNXM741510) = 3'-phosphoadenylyl sulfate (MNXM1104555) + [Heparan sulfate]-glucosamine (MNXM1562535)
Mass and charge balanced.
Compounds:
- adenosine 3',5'-bisphosphate (MNXM1103458; chebi:58343), C10H11N5O10P2, charge -4, SMILES NC1=NC=NC2=C1N=CN2[C@@H]1O[C@H](COP(=O)([O-])[O-])[C@@H](OP(=O)([O-])[O-])[C@H]1O
- [Heparan sulfate]-glucosamine 3-sulfate (MNXM741510; keggC:C11553), C12H16NO14S*5, charge 0, SMILES [*]N[C@H]1[C@@H](O[*])O[C@H](CO[*])[C@@H](O[C@@H]2OC(C(=O)O)[C@@H](O[*])[C@H](O)[C@H]2O[*])[C@@H]1OS(=O)(=O)O
- 3'-phosphoadenylyl sulfate (MNXM1104555; chebi:58339), C10H11N5O13P2S, charge -4, SMILES NC1=NC=NC2=C1N=CN2[C@@H]1O[C@H](COP(=O)([O-])OS(=O)(=O)[O-])[C@@H](OP(=O)([O-])[O-])[C@H]1O
- [Heparan sulfate]-glucosamine (MNXM1562535; keggC:C22549), C12H16NO11*5, charge 0, SMILES [*]N[C@H]1[C@@H](O[*])O[C@H](CO[*])[C@@H](O[C@@H]2OC(C(=O)O)[C@@H](O[*])[C@H](O)[C@H]2O[*])[C@@H]1O

The same reaction in each source database:
- KEGG: 3'-Phosphoadenylyl sulfate + [Heparan sulfate]-glucosamine <=> Adenosine 3',5'-bisphosphate + [Heparan sulfate]-glucosamine 3-sulfate

Names: 3'-phosphoadenylyl-sulfate:[heparan sulfate]-glucosamine 3-sulfotransferase; [heparan sulfate]-glucosamine 3-sulfotransferase 1; [heparan sulfate]-glucosamine 3-sulfotransferase 2; [heparan sulfate]-glucosamine 3-sulfotransferase 3
EC numbers: 2.8.2.23 ([heparan sulfate]-glucosamine 3-sulfotransferase 1); 2.8.2.29 ([heparan sulfate]-glucosamine 3-sulfotransferase 2); 2.8.2.30 ([heparan sulfate]-glucosamine 3-sulfotransferase 3)
Source identifiers: KEGG R05798
MetaNetX MNXR149344
